Caption: A role of AKR1A and AKR1B in ascorbate synthesis. AKR1A and AKR1B catalyze the reduction of d-glucuronate to l-gulonate which is a component of the ascorbate synthetic pathway in competent animals, but their contributions vary. The alternative, minor pathway of conversion of d-glucuronate to l-gulono-γ-lactone is not shown.
Paper: Pleiotropic Actions of Aldehyde Reductase (AKR1A). Junichi Fujii, et al. Metabolites. 2021 Jun;11(6):343. PMC8227408, F5
Pathway figure: Pleiotropic Actions of Aldehyde Reductase (AKR1A)
